EC 1.12.98.3: Methanosarcina-phenazine hydrogenase (BRENDA)
Reaction: H2 + 2-(2,3-dihydropentaprenyloxy)phenazine = 2-dihydropentaprenyloxyphenazine
Class: Oxidoreductases > Acting on hydrogen as donor > With other, known, physiological acceptors
Synonyms: F420 non-reducing hydrogenase, membrane-bound hydrogenase, methanophenazine hydrogenase, methanophenazine-reducing hydrogenase, methylviologen-reducing hydrogenase, Mph-reducing hydrogenase, VhoGAC, VhtGAC, VhxGAC, viologen-reducing hydrogenase
MetaCyc pathways: coenzyme B/coenzyme M regeneration I (methanophenazine-dependent)

Protein in Methanosarcina mazei: strain GΓΆ1 [Abken 1998]; studied in [Deppenmeier 1999, Welte 2014]; fpoA (Q8PU58), fpoC (F1SVL1), fpoF (Q8PZ67), fpoB (F1SVH7), fpoD (F1SVE4), fpoH (Q8PU59), fpoI (Q8PU60), fpoJ (Q8PU61), fpoK (F1SVE0), fpoL (F1SVK0), fpoM (F1SVH9), fpoN (F1SVL2), fpoO (F1SVE1) (Q8PU58: subunit A, F1SVL1: subunit C, Q8PZ67: subunit F, F1SVH7: subunit B, F1SVE4: subunit D, Q8PU59: subunit H, Q8PU60: subunit I, Q8PU61: subunit J, F1SVE0: subunit K, F1SVK0; subunit L, F1SVH9: subunit M, F1SVL2: subunit N, F1SVE1: subunit O) [Baumer 2000]
Natural substrates and products in Methanosarcina mazei: H2 + 2-(2,3-dihydropentaprenyloxy)phenazine -> 2-dihydropentaprenyloxyphenazine [Abken 1998, Welte 2014]; H2 + 2-(2,3-dihydropentaprenyloxy)phenazine -> 2-dihydropentaprenyloxyphenazine (enzyme is part of a membrane-bound electron transport system in methanogenesis) [Deppenmeier 1999]; H2 + 2-(2,3-dihydropentaprenyloxy)phenazine -> 2-dihydropentaprenyloxyphenazine (coenzyme F420-dependent reduction of 2-hydroxyphenazine as catalyzed by the membrane-bound enzyme is coupled to proton translocation across the cytoplasmic membrane, exhibiting a stoichiometry of 0.9 H+ translocated per two electrons transferred. The electrochemical proton gradient thereby generated drives ATP synthesis from ADP and diphosphate) [Baumer 2000]
Substrates and products in Methanosarcina mazei: H2 + 2-hydroxyphenazine -> dihydro-2-hydroxyphenazine [Abken 1998, Deppenmeier 1999]; H2 + 2-(2,3-dihydropentaprenyloxy)phenazine -> 2-dihydropentaprenyloxyphenazine [Deppenmeier 1999]; H2 + 2-(2,3-dihydropentaprenyloxy)phenazine -> 2-dihydropentaprenyloxyphenazine (cofactor F420(H2)-dependent reduction of 2-hydroxyphenazine as catalyzed by the membrane-bound enzyme is coupled to proton translocation across the cytoplasmic membrane, exhibiting a stoichiometry of 0.9 H+ translocated per two electrons transferred) [Baumer 2000]
Cofactors in Methanosarcina mazei: coenzyme F420 (the reaction is dependent on the cofactor F420) [Baumer 2000]; cytochrome b [Welte 2014]; [3Fe-4S]-center [Welte 2014]; [4Fe-4S]-center [Welte 2014]
Metals and ions in Methanosarcina mazei: Fe (enzyme contains FeS clusters) [Deppenmeier 1999]; Ni2+ (enzyme contains a redox-active Ni2+ ion) [Deppenmeier 1999]
Function in Methanosarcina mazei: physiological function (the enzyme is part of the energy conserving electron transport system of the methanogenic archaeon Methanosarcina mazei GΓΆ1) [Baumer 2000]
Localisation in Methanosarcina mazei: membrane (membrane-bound enzyme) [Baumer 2000]; membrane [Welte 2014]
Subunits in Methanosarcina mazei: x * 60000 + x * 40000 [Deppenmeier 1999]
Molecular weight in Methanosarcina mazei: 40000 Da (x * 60000 + x * 40000) [Deppenmeier 1999]; 60000 Da (x * 60000 + x * 40000) [Deppenmeier 1999]
Cloning in Methanosarcina mazei: expression in Escherichia coli [Baumer 2000]
Names used in Methanosarcina mazei: F420 non-reducing hydrogenase [Abken 1998, Deppenmeier 1999]; methanophenazine-reducing hydrogenase [Welte 2014]; Mph-reducing hydrogenase [Welte 2014]; VhoGAC (isoform) [Welte 2014]; VhtGAC (isoform) [Welte 2014]; VhxGAC (isoform) [Welte 2014]

Protein in Methanosarcina barkeri: studied in [Meuer 1999, Deppenmeier 1999, Guss 2009]
Natural substrates and products in Methanosarcina barkeri: H2 + 2-(2,3-dihydropentaprenyloxy)phenazine -> 2-dihydropentaprenyloxyphenazine (enzyme is part of a membrane-bound electron transport system in methanogenesis) [Deppenmeier 1999]
Substrates and products in Methanosarcina barkeri: H2 + 2-(2,3-dihydropentaprenyloxy)phenazine -> 2-dihydropentaprenyloxyphenazine (no activity with ferredoxin) [Meuer 1999]; H2 + 2-(2,3-dihydropentaprenyloxy)phenazine -> 2-dihydropentaprenyloxyphenazine [Deppenmeier 1999]; growth on H2-CO2 [Guss 2009]
Metals and ions in Methanosarcina barkeri: Fe (enzyme contains FeS clusters) [Deppenmeier 1999]; Ni2+ (enzyme contains a redox-active Ni2+ ion) [Deppenmeier 1999]
Subunits in Methanosarcina barkeri: x * 57000 + x * 35000, SDS-PAGE [Meuer 1999]; x * 60000 + x * 40000 [Deppenmeier 1999]
Molecular weight in Methanosarcina barkeri: 35000 Da (x * 57000 + x * 35000, SDS-PAGE) [Meuer 1999]; 57000 Da (x * 57000 + x * 35000, SDS-PAGE) [Meuer 1999]; 40000 Da (x * 60000 + x * 40000) [Deppenmeier 1999]; 60000 Da (x * 60000 + x * 40000) [Deppenmeier 1999]
Cloning in Methanosarcina barkeri: plasmid manipulation and isolation in Escherichia coli, promoter fusion plasmids are transformed into Methanosarcina barkeri WWM85 via liposome-mediated transformation [Guss 2009]
Names used in Methanosarcina barkeri: F420 non-reducing hydrogenase [Deppenmeier 1999, Guss 2009]; methanophenazine-reducing hydrogenase [Guss 2009]; viologen-reducing hydrogenase [Guss 2009]

Protein in Methanosarcina sp.: hydrogenases A-D [Arnikar 1990]; studied in [Bhosale 1990, Beifuss 2000]
Substrates and products in Methanosarcina sp.: H2 + oxidized methyl viologen -> reduced methyl viologen [Arnikar 1990]
Metals and ions in Methanosarcina sp.: Co2+ (hydrogenase D) [Arnikar 1990]; Fe (trace amounts) [Arnikar 1990]; Ni2+ (probably in trace amounts) [Arnikar 1990]; Zn2+ (hydrogenase A, 15% acid labile Zn2+) [Arnikar 1990]; Ni2+ [Bhosale 1990]; Zn2+ [Bhosale 1990]
Organism in Methanosarcina sp.: strains growing poor on H2/CO2 contain 4 hydrogenase forms, strains growing normal on all substrates contain 2 hydrogenase forms [Bhosale 1990]

Protein in Methanosarcina acetivorans: studied in [Guss 2009]
Substrates and products in Methanosarcina acetivorans: no growth on H2-CO2, inability to metabolize hydrogen, the lack of hydrogenase activity in Methanosarcina acetivorans extracts is not due to obvious mutations in either the coding regions or the promoters, hydrogenases are inactivated at the level of transcription and/or translation, Methanosarcina acetivorans possesses the machinery to express hydrogenases, although it does not express its own hydrogenases. This is consistent with specific inactivation of the Methanosarcina acetivorans hydrogenase promoters and highlight the importance of testing hypotheses generated by using genomic data [Guss 2009]
Cloning in Methanosarcina acetivorans: plasmid manipulation and isolation in Escherichia coli, promoter fusion plasmids are transformed into Methanosarcina acetivorans WWM82 via liposome-mediated transformation [Guss 2009]
Names used in Methanosarcina acetivorans: methanophenazine-reducing hydrogenase [Guss 2009]

Protein in Methanosarcina mazei DSM 3647: fpoA (Q8PU58), fpoC (F1SVL1), fpoF (Q8PZ67), fpoB (F1SVH7), fpoD (F1SVE4), fpoH (Q8PU59), fpoI (Q8PU60), fpoJ (Q8PU61), fpoK (F1SVE0), fpoL (F1SVK0), fpoM (F1SVH9), fpoN (F1SVL2), fpoO (F1SVE1) (Q8PU58: subunit A, F1SVL1: subunit C, Q8PZ67: subunit F, F1SVH7: subunit B, F1SVE4: subunit D, Q8PU59: subunit H, Q8PU60: subunit I, Q8PU61: subunit J, F1SVE0: subunit K, F1SVK0; subunit L, F1SVH9: subunit M, F1SVL2: subunit N, F1SVE1: subunit O) [Baumer 2000]
Natural substrates and products in Methanosarcina mazei DSM 3647: H2 + 2-(2,3-dihydropentaprenyloxy)phenazine -> 2-dihydropentaprenyloxyphenazine (coenzyme F420-dependent reduction of 2-hydroxyphenazine as catalyzed by the membrane-bound enzyme is coupled to proton translocation across the cytoplasmic membrane, exhibiting a stoichiometry of 0.9 H+ translocated per two electrons transferred. The electrochemical proton gradient thereby generated drives ATP synthesis from ADP and diphosphate) [Baumer 2000]
Substrates and products in Methanosarcina mazei DSM 3647: H2 + 2-(2,3-dihydropentaprenyloxy)phenazine -> 2-dihydropentaprenyloxyphenazine (cofactor F420(H2)-dependent reduction of 2-hydroxyphenazine as catalyzed by the membrane-bound enzyme is coupled to proton translocation across the cytoplasmic membrane, exhibiting a stoichiometry of 0.9 H+ translocated per two electrons transferred) [Baumer 2000]

References:
[Meuer 1999] Meuer, J.; Bartoschek, S.; Koch, J.; Kunkel, A.; Hedderich, R. Purification and catalytic properties of Ech hydrogenase from Methanosarcina barkeri (1999), Eur. J. Biochem., 265, 325-335.
[Arnikar 1990] Arnikar, H.J.; Bhosale, S.B.; Kshirsagar, D.C.; Kapadi, A.H.; Yeole, T.Y. Effect of gamma-radiation on Methanosarcina hydrogenase containing transition metal ions (1990), J. Radioanal. Nucl. Chem., 142, 349-358.
[Bhosale 1990] Bhosale, S.B.; Yeole, T.Y.; Kshirsagar, D.C. Distribution of transition metal ions in multiple forms of Methanosarcina hydrogenase (1990), FEMS Microbiol. Lett., 70, 241-247.
[Abken 1998] Abken, H.J.; Tietze, M.; Brodersen, J.; Baumer, S.; Beifuss, U.; Deppenmeier, U. Isolation and characterization of methanophenazine and function of phenazines in membrane-bound electron transport of Methanosarcina mazei Go1 (1998), J. Bacteriol., 180, 2027-2032.
[Deppenmeier 1999] Deppenmeier, U.; Lienard, T.; Gottschalk, G. Novel reactions involved in energy conservation by methanogenic archaea (1999), FEBS Lett., 457, 291-297.
[Beifuss 2000] Beifuss, U.; Tietze, M.; Baumer, S.; Deppenmeier, U. Methanophenazine: structure, total synthesis, and function of a new cofactor from methanogenic Archaea (2000), Angew. Chem., 39, 2470-2472.
[Guss 2009] Guss, A.M.; Kulkarni, G.; Metcalf, W.W. Differences in hydrogenase gene expression between Methanosarcina acetivorans and Methanosarcina barkeri (2009), J. Bacteriol., 191, 2826-2833.
[Baumer 2000] Baumer, S.; Ide, T.; Jacobi, C.; Johann, A.; Gottschalk, G.; Deppenmeier, U. The F420H2 dehydrogenase from Methanosarcina mazei is a Redox-driven proton pump closely related to NADH dehydrogenases (2000), J. Biol. Chem., 275, 17968-17973.
[Welte 2014] Welte, C.; Deppenmeier, U. Bioenergetics and anaerobic respiratory chains of aceticlastic methanogens (2014), Biochim. Biophys. Acta, 1837, 1130-1147 .